Carnosic acid acts as a pro-electrophilic drug (PED), acting as a pathologically-activated therapeutic (PAT), via NRF2 stimulation
Towards Development of Disease-Modifying Therapy for Alzheimer’s Disease Using Redox Chemical Biology Pathways. Stuart A. Lipton. Curr Opin Pharmacol. ;66:102267-102267. PMC9509422, F2

Carnosic acid (CA), which can be synthesized or extracted from Rosmarinus officinalis, is a catechol-type pro-electrophilic drug (PED). Oxidative activation of the pro-electrophilic state to the electrophilic state is accomplished by electron acceptors, including ROS. The resulting quinone form then reacts with cysteine thiols. For this reaction, a cysteine thiol triggers nucleophilic attack of the electrophilic compound to form an adduct. Carnosic acid thus transforms from a non-active (pro-electrophilic) state to an active (electrophilic) state under oxidative stress. The outcome is that carnosic acid is activated only in tissue undergoing oxidative and inflammatory stress, and in turn then protects the tissue from such stress, as occurs in neurodegenerative disorders such as AD. This protection is achieved by activation of the KEAP1/NRF2 pathway by the quinone form of carnosic acid. The NRF2/KEAP1 pathway represents one of the major cellular defense systems against oxidative stress and inflammatory processes. NRF2 is a transcription factor that induces phase II anti-oxidant/anti-inflammatory enzymes. Under normal conditions, KEAP1 protein binds to NRF2 and functions as an adaptor protein for cullin 3 (encoded by Cul3 in humans) E3 ubiquitin ligase, which polyubiquitinates NRF2. Consequently, NRF2 is ubiquitinated and degraded by the proteasome. Hence, transcriptional activity of NRF2 is potently inhibited under normal conditions. KEAP1 contains critical cysteine thiols that react with CA after electrophilic conversion, as described above. This reaction prevents KEAP1 from inducing ubiquitination and degradation of NRF2. NRF2 thus dissociates from the cytoplasmic complex with KEAP1, enters the nucleus, and binds to AREs (anti-oxidant response elements) in the promoters of target phase II genes, which encode a coordinated system of anti-oxidant and anti-inflammatory enzymes. These proteins include enzymes that generate the major cellular antioxidant, glutathione (GSH). Thus, NRF2 activators protect various cell types including neurons via chemical redox regulation. In the brain, activation of NRF2 occurs mainly in astrocytes and microglial cells (adapted from ).

Text mining of the figure suggests these Homo sapiens genes: GABPA, NFE2L2, KEAP1, HSR
